Transcriptome Analysis Reveals the Molecular Response to Salinity Challenge in Larvae of the Giant Freshwater Prawn Macrobrachium rosenbergii
Transcriptome Analysis Reveals the Molecular Response to Salinity Challenge in Larvae of the Giant Freshwater Prawn Macrobrachium rosenbergii . Yakun Wang, et al. Front Physiol. 2022;13:885035. PMC9099292, F7

Protein–protein interaction (PPI) networks of DEGs validated by qPCR in the S10 vs. S13 comparison (A), S10 vs. S16 comparison (B) and S13 vs. S16 comparison (C). The square represents the pathway that containing genes. The diamond represents the S10 group, the circle represents the S13 group, and the triangle represents the S16 group. The shape of the graph is determined by the unigene RPKM values, where red represents upregulation, green represents downregulation, and blue represents the pathway. The solid line represents a positive correlation, the gray dashed line represents a negative correlation, and the purple dashed line indicates the relationship between the genes and the pathways they are involved in.

Candidate Homo sapiens genes, from OCR of the figure and alias matching: RDH13, HMGB2, SPZ1
